Cefcapene (INN)
KEGG drug D07638

Properties
* Formula: C17H19N5O6S2
* Exact mass: 453.0777
* Mol weight: 453.50

Efficacy
* Antibacterial, Cell wall biosynthesis inhibitor

Targets
* penicillin binding protein

Pathways of the targets
* Peptidoglycan biosynthesis (ko00550)

Class
* Antibacterial
* DG01710  beta-Lactam antibiotic
* DG01714  Cephalosporin skeleton group
* DG01488  Cephem
* DG01776  Third-generation cephalosporin

Classification
* Anatomical Therapeutic Chemical (ATC) classification > J ANTIINFECTIVES FOR SYSTEMIC USE > J01 ANTIBACTERIALS FOR SYSTEMIC USE > J01D OTHER BETA-LACTAM ANTIBACTERIALS > J01DD Third-generation cephalosporins > J01DD17 Cefcapene
* Drug groups > Antibacterial > DG01710  beta-Lactam antibiotic > DG01714  Cephalosporin skeleton group > DG01488  Cephem > DG00585  Cefcapene
* Drug groups > Antibacterial > DG01776  Third-generation cephalosporin > DG00585  Cefcapene
* Antimicrobials > Antibacterials > Cell wall biosynthesis inhibitor, beta-lactam > Third-generation cephalosporin
* Prodrugs [br08324.html]

Comment
* Same as: C21547
* ATC code: J01DD17
* Chemical structure group: DG00585
* Product (DG00585): D01680<JP>

Cross-references
* CAS: 135889-00-8
* PubChem: 51091942
* ChEBI: 131729
* LigandBox: D07638
* J-GLOBAL: J402.887B
